RHEA:44496: an N-acylethanolamine + a 1,2-diacyl-sn-glycero-3-phosphocholine = 2-(acylamino)ethyl fatty acid + a monoacyl-sn-glycero-3-phosphocholine

Left side:
- an N-acylethanolamine [N-acylethanolamine]: CHEBI:52640; formula C3H6NO2R, charge 0; SMILES *C(=O)NCCO
- a 1,2-diacyl-sn-glycero-3-phosphocholine [1,2-diacyl-sn-glycero-3-phosphocholine]: CHEBI:57643; formula C10H18NO8PR2, charge 0; SMILES [1*]C(=O)OC[C@H](COP(=O)([O-])OCC[N+](C)(C)C)OC([2*])=O
Right side:
- 2-(acylamino)ethyl fatty acid [N,O-diacylethanolamine]: CHEBI:84481; formula C4H5NO3R2, charge 0; SMILES [1*]C(=O)NCCOC([2*])=O
- a monoacyl-sn-glycero-3-phosphocholine [acyl-sn-glycero-3-phosphocholine]: CHEBI:84465; formula C9H19NO7PR, charge 0; SMILES *OC[C@H](COP(=O)([O-])OCC[N+](C)(C)C)O*
Reaction SMILES (left to right): *C(=O)NCCO.[1*]C(=O)OC[C@]([H])(COP(=O)([O-])OCC[N+](C)(C)C)OC([2*])=O>>[1*]C(=O)NCCOC([2*])=O.*OC[C@H](COP(=O)([O-])OCC[N+](C)(C)C)O*
Status: approved, chemically balanced.
General form of 4 reaction(s):
- N-(9Z-octadecenoyl) ethanolamine + 1,2-di-(9Z-octadecenoyl)-sn-glycero-3-phosphocholine = 2-[(9Z)-octadecenoylamino]ethyl (9Z)-octadecenoate + (9Z-octadecenoyl)-sn-glycero-3-phosphocholine (RHEA:38747)
- N-(5Z,8Z,11Z,14Z-eicosatetraenoyl)-ethanolamine + 1,2-di-(9Z-octadecenoyl)-sn-glycero-3-phosphocholine = 2-[(5Z,8Z,11Z,14Z)-eicosatetraenoylamino]ethyl (9Z)-octadecenoate + (9Z-octadecenoyl)-sn-glycero-3-phosphocholine (RHEA:38751)
- an N-acylethanolamine + a 1,2-diacyl-sn-glycero-3-phosphocholine = 2-(acylamino)ethyl fatty acid + a 2-acyl-sn-glycero-3-phosphocholine (RHEA:78055)
- an N-acylethanolamine + a 1,2-diacyl-sn-glycero-3-phosphocholine = 2-(acylamino)ethyl fatty acid + a 1-acyl-sn-glycero-3-phosphocholine (RHEA:78059)

Literature: PMID:17626977
